METTL7A: innate immunity interactions
Curated in InnateDB. Organism: Homo sapiens.

- METTL7A interacts with ELAVL1 (physical association; METTL7A rna). anti bait coimmunoprecipitation, epithelial cell, cervical cancer cell line, PMID 19322201